cis-39-C57oyl-ACP (cpd16931) in ModelSEED biochemistry

formula C68H131N2O9PRS, charge -1, mass 1183.0

Formed in:
- H2O + S-Adenosyl-L-methionine + cis-19-cis-39-C56oyl-ACP <=> S-Adenosyl-homocysteine + H+ + cis-39-C57oyl-ACP (rxn13481)
Consumed in:
- NAD + cis-39-C57oyl-ACP <=> NADH + H+ + keto-meroacid-3-ACP (rxn13483)
- S-Adenosyl-L-methionine + cis-39-C57oyl-ACP <=> S-Adenosyl-homocysteine + H+ + cis-39-C58oyl-ACP (rxn13493)